Enzyme: valine N-monooxygenase
EC 1.14.14.38
Class: Oxidoreductases > Acting on paired donors, with incorporation or reduction of molecular oxygen > With reduced flavin or flavoprotein as one donor, and incorporation of one atom of oxygen into the other donor
Systematic name: L-valine,[reduced NADPH---hemoprotein reductase]:oxygen oxidoreductase (N-hydroxylating)
Also called: CYP79D1; CYP79D2

## Reaction
- L-valine + 2 [reduced NADPH---hemoprotein reductase] + 2 O2 = (E)-2-methylpropanal oxime + 2 [oxidized NADPH---hemoprotein reductase] + CO2 + 3 H2O (overall reaction)
- (1a) L-valine + [reduced NADPH---hemoprotein reductase] + O2 = N-hydroxy-L-valine + [oxidized NADPH---hemoprotein reductase] + H2O
- (1b) N-hydroxy-L-valine + [reduced NADPH---hemoprotein reductase] + O2 = N,N-dihydroxy-L-valine + [oxidized NADPH---hemoprotein reductase] + H2O
- (1c) N,N-dihydroxy-L-valine = (E)-2-methylpropanal oxime + CO2 + H2O

## Reactions in KEGG
- L-Isoleucine + Oxygen + [Reduced NADPH---hemoprotein reductase] <=> N-Hydroxy-L-isoleucine + [Oxidized NADPH---hemoprotein reductase] + H2O (R10027)
- N-Hydroxy-L-isoleucine + Oxygen + [Reduced NADPH---hemoprotein reductase] <=> N,N-Dihydroxy-L-isoleucine + [Oxidized NADPH---hemoprotein reductase] + H2O (R10028)
- N,N-Dihydroxy-L-isoleucine <=> (E)-2-Methylbutanal oxime + CO2 + H2O (R10029)
- L-Valine + 2 Oxygen + 2 [Reduced NADPH---hemoprotein reductase] <=> (E)-2-Methylpropanal oxime + 2 [Oxidized NADPH---hemoprotein reductase] + CO2 + 3 H2O (R08663)
- L-Valine + Oxygen + [Reduced NADPH---hemoprotein reductase] <=> N-Hydroxy-L-valine + [Oxidized NADPH---hemoprotein reductase] + H2O (R10031)
- N-Hydroxy-L-valine + Oxygen + [Reduced NADPH---hemoprotein reductase] <=> N,N-Dihydroxy-L-valine + [Oxidized NADPH---hemoprotein reductase] + H2O (R10032)
- N,N-Dihydroxy-L-valine <=> (E)-2-Methylpropanal oxime + CO2 + H2O (R10033)

## Substrates
- L-valine; [reduced NADPH---hemoprotein reductase]; O2; N-hydroxy-L-valine; N,N-dihydroxy-L-valine

## Products
- (E)-2-methylpropanal oxime; [oxidized NADPH---hemoprotein reductase]; CO2; H2O; N-hydroxy-L-valine; N,N-dihydroxy-L-valine

## Pathways
- Cyanoamino acid metabolism (map00460)
- Glucosinolate biosynthesis (map00966)
- Metabolic pathways (map01100)
- Biosynthesis of secondary metabolites (map01110)

## Comment
- A cytochrome P-450 (heme-thiolate) protein. This enzyme catalyses two successive N-hydroxylations of L-valine, the committed step in the biosynthesis of the cyanogenic glucoside linamarin in Manihot esculenta (cassava). The product of the two hydroxylations, N,N-dihydroxy-L-valine, is labile and undergoes dehydration and decarboxylation that produce the (E) isomer of the oxime. It is still not known whether the decarboxylation is spontaneous or catalysed by the enzyme. The enzyme can also accept L-isoleucine as substrate, with a lower activity. It is different from EC 1.14.14.39, isoleucine N-monooxygenase, which prefers L-isoleucine.

## Orthologs
- valine N-monooxygenase (CYP79D1_2, K13401)

## History
- EC 1.14.14.38 created 2010 as EC 1.14.13.118, transferred 2017 to EC 1.14.14.38

## References
- Andersen MD et al. Cytochromes P-450 from cassava (Manihot esculenta Crantz) catalyzing the first steps in the biosynthesis of the cyanogenic glucosides linamarin and lotaustralin. Cloning, functional expression in Pichia pastoris, and substrate specificity of the isolated recombinant enzymes. J Biol Chem 275:1966-75 (2000) PMID:10636899
- Forslund K et al. Biosynthesis of the nitrile glucosides rhodiocyanoside A and D and the cyanogenic glucosides lotaustralin and linamarin in Lotus japonicus. Plant Physiol 135:71-84 (2004) PMID:15122013
